Relations of Homo sapiens FABP9 in Comparative Toxicogenomics Database, through Pathway Commons

FABP9 is affected by Lactic Acid [PMID 30851411]; benzo[a]pyrene [PMID 27901495]; copper(II) sulfate [PMID 19549813]; permethrin [PMID 37047231]; valproic acid [PMID 29154799].